BP-SMAD complex
Homo sapiens, CORUM

Homozygous knockout mice for the homeobox protein Msx1 (Hox7) die at birth exhibiting severe abnormalities limited to the craniofacial region, including a complete cleft of the secondary palate. Results suggest that the BP-SMAD complex is required for transcriptional activation of the mouse Msx1 gene.

Functions: nucleus; positive regulation of DNA-templated transcription
Cell line: trunk; head
Purification: coimmunoprecipitation
Reference: PMID 16101586

Subunits (8):
- BACH1 (BTB domain and CNC homolog 1): Transcription regulator protein BACH1
- ERCC3 (ERCC excision repair 3, TFIIH core complex helicase subunit): General transcription and DNA repair factor IIH helicase/translocase subunit XPB
- GJB6 (gap junction protein beta 6): Gap junction beta-6 protein
- KLF10 (KLF transcription factor 10): Krueppel-like factor 10
- MXI1 (MAX interactor 1, dimerization protein): Max-interacting protein 1
- PSMC3 (proteasome 26S subunit, ATPase 3): 26S proteasome regulatory subunit 6A
- SMAD9 (SMAD family member 9): Mothers against decapentaplegic homolog 9
- TGFBI (transforming growth factor beta induced): Transforming growth factor-beta-induced protein ig-h3
